ZNF23: pathway-derived functional interactions
Reactome functional interaction network. Organism: Homo sapiens.

ZNF23 is acted on by [expression control] PAX5, REST.